Automatic matches of the figure's words to Homo sapiens gene names (unchecked): LEP, JAK1, JAK2, STAT3, MYD88, TRADD, TRAF2, TRAF6, TAB1

Caption: . Leptin, through its receptor ObR (A) and the interleukin 6 pathway, by means of its receptor GP-130 (B), activates the transcription factor STAT3, which, in the nucleus, transcribes the gene of SOCS3 that suppresses the leptin signaling pathways. However, it also activates the transcription of metalloproteinases and aggrecanases, cartilage degradation proteins. Signaling pathways of inflammatory cytokines: tumor necrosis factor alpha through the tumor necrosis factor receptor (C), interleukin 1β by its interleukin receptor 1β (D), and the saturated fatty acids, that are recognized by the Toll-like 4 receptors (E). These pathways culminate in activation of the transcription factors NF-kβ and AP-1, that transcribe the genes of inflammatory proteins (interleukin 1β, interleukin 6, tumor necrosis factor alpha, induced nitric oxide synthase among others).
Paper: Obesity versus osteoarthritis: beyond the mechanical overload. Angélica Rossi Sartori-Cintra, et al. Einstein (Sao Paulo). 2014 Jul-Sep;12(3):374-379. PMC4872954, Figure 1
Pathway figure: Obesity versus osteoarthritis: beyond the mechanical overload
